A KEGG ortholog group

Functional classification
  KEGG Orthology (KO) > Brite Hierarchies > Protein families: signaling and cellular processes > G protein-coupled receptors
  G protein-coupled receptors > Rhodopsin family > Others > Orphan GPCRs / unclassified GPCRs

This ortholog is G protein-coupled receptor 20.
KEGG ortholog K04317
Symbol: GPR20

Genes in model organisms
  Homo sapiens (human): GPR20
  Mus musculus (house mouse): Gpr20
  Rattus norvegicus (rat): Gpr20
  Danio rerio (zebrafish): 100329768, gpr20

References
  O'Dowd BF et al. Cloning and chromosomal mapping of four putative novel human G-protein-coupled receptor genes. Gene 187:75-81 (1997) PMID:9073069
